Reaction: quercetin,[reduced NADPH---hemoprotein reductase]:oxygen oxidoreductase
KEGG reaction R10258

## Equation
Quercetin + [Reduced NADPH---hemoprotein reductase] + Oxygen <=> Myricetin + [Oxidized NADPH---hemoprotein reductase] + H2O

## Compounds
H2O (C00001, H2O)
Oxygen (C00007, O2)
Quercetin (C00389, C15H10O7)
[Reduced NADPH---hemoprotein reductase] (C03024)
[Oxidized NADPH---hemoprotein reductase] (C03161)
Myricetin (C10107, C15H10O8)

## Substrate-product pairs
NADPH / NADP+ (RC00001)
Quercetin / Myricetin (RC00046)

## Pathways
Flavonoid biosynthesis (map00941)
Flavone and flavonol biosynthesis (map00944)
Biosynthesis of secondary metabolites (map01110)

## Enzymes
flavanoid 3',5'-hydroxylase (EC 1.14.14.81)
Transferred to 1.14.14.81 (EC 1.14.13.88)

## Orthologs
flavonoid 3',5'-hydroxylase (CYP75A, K13083)

## Cross-references
RHEA: 61131
